MNXR151355: reaction in the MetaNetX namespace

Reaction: nitrite [side 1] + H2O [side 1] = nitrate [side 1] + 2 e(-) [side 2]
Not balanced or not checked. Transport between compartments.
Compounds:
- nitrite (MNXM107; chebi:16301), NO2, charge -1, SMILES O=N[O-]
- H2O (WATER; mnx:WATER), H2O, charge 0, SMILES [H]O[H]
- nitrate (MNXM732398; chebi:17632), NO3, charge -1, SMILES O=[N+]([O-])[O-]
- e(-) (MNXM861; chebi:10545)

The same reaction in each source database:
- MetaCyc RXN0-6370: nitrate [outside] + 2 E- [inside] + 2 H+ [outside] => nitrite [outside] + H2O [outside]
